iJN1463: Cofactor and Prosthetic Group Biosynthesis, Queuosine biosynthesis
Organism: Pseudomonas putida KT2440
13 reactions and 7 genes.

1. 6-carboxy-5,6,7,8-tetrahydropterin synthase, EC 4.1.2.50
   2-Amino-4-hydroxy-6-(erythro-1,2,3-trihydroxypropyl)dihydropteridine triphosphate + H2O -> Acetaldehyde + 6-carboxy-5,6,7,8-tetrahydropterin + H+ + Inorganic triphosphate  (cytosol)
   Genes: queD

2. 7-deaza-7-carboxyguanine synthase, EC 4.3.99.3
   6-carboxy-5,6,7,8-tetrahydropterin + H+ -> 7-deaza-7-carboxyguanine + Ammonium  (cytosol)
   Genes: queE

3. 7-cyano-7-carbaguanine synthase, EC 6.3.4.20
   ATP + 7-deaza-7-carboxyguanine + Ammonium -> ADP + H2O + H+ + Phosphate + 7-cyano-7-carbaguanine  (cytosol)
   Genes: queC

4. 7-cyano-7-deazaguanine reductase, EC 1.7.1.13
   3 H+ + 2 NADPH + 7-cyano-7-carbaguanine -> 2 NADP+ + 7-aminomethyl-7-deazaguanine  (cytosol)
   Genes: queF

5. TRNA guanosine34 transglycosylase  trnahis
   7-aminomethyl-7-deazaguanine + TRNA(His) -> Guanine + L Histidyl tRNA His preQ1 modified  (cytosol)
   Genes: tgt

6. S adenosylmethioninetRNA ribosyltransferase isomerase  trnahis
   S-Adenosyl-L-methionine + L Histidyl tRNA His preQ1 modified -> Adenine + 2 H+ + L-Methionine + L Histidyl tRNA His epoxyqueuosine34  (cytosol)
   Genes: queA

7. Epoxyqueuosine reductase  trnahis
   H+ + NADH + L Histidyl tRNA His epoxyqueuosine34 -> H2O + NAD+ + L Histidyl tRNA His queuosine34  (cytosol)
   Genes: queG

8. TRNA guanosine34 transglycosylase  trnatyr
   7-aminomethyl-7-deazaguanine + TRNA(Tyr) -> Guanine + TRNA Tyr preQ1 modified  (cytosol)
   Genes: tgt

9. S adenosylmethioninetRNA ribosyltransferase isomerase  trnatyr
   S-Adenosyl-L-methionine + TRNA Tyr preQ1 modified -> Adenine + 2 H+ + L-Methionine + Trnatyr epoxyqueuosine34  (cytosol)
   Genes: queA

10. Epoxyqueuosine reductase  trnatyr
   H+ + NADH + Trnatyr epoxyqueuosine34 -> H2O + NAD+ + TRNA tyr queuosine34  (cytosol)
   Genes: queG

11. TRNA guanosine34 transglycosylase  trnaasp
   7-aminomethyl-7-deazaguanine + TRNA(Asp) -> Guanine + TRNA Asp preQ1 modified  (cytosol)
   Genes: tgt

12. S adenosylmethioninetRNA ribosyltransferase isomerase  trnaasp
   S-Adenosyl-L-methionine + TRNA Asp preQ1 modified -> Adenine + 2 H+ + L-Methionine + Trnaasp epoxyqueuosine34  (cytosol)
   Genes: queA

13. Epoxyqueuosine reductase  trnaasp
   H+ + NADH + Trnaasp epoxyqueuosine34 -> H2O + NAD+ + TRNA asp queuosine34  (cytosol)
   Genes: queG